Ptprc: innate immunity interactions
Curated in InnateDB. Organism: Mus musculus.

- Mbl2 physically associates with Ptprc (physical association). pull down, T-lymphoma cell line, PMID 11564800